Organism: Symbiobacterium thermophilum (strain DSM 24528 / JCM 14929 / IAM 14863 / T)

Sub-pathway: acetyl-CoA from acetate
Step 1 of 2: Acetate kinase, gene ackA (STH2585), UniProt Q67L76, EC 2.7.2.1
  acetate + ATP = acetyl phosphate + ADP [RHEA:11352]
  Cofactors: Mg(2+), Mn(2+)
  Location: Cytoplasm
  Evidence for the pathway: by sequence model

Pathway: acetyl-CoA biosynthesis (metabolic intermediate biosynthesis) in Symbiobacterium thermophilum (strain DSM 24528 / JCM 14929 / IAM 14863 / T).
